Mercuric Chloride
Poeciliopsis lucida, Comparative Toxicogenomics Database, MeSH D008627

Mercuric Chloride results in increased expression of mRNA:
- ABCC1, ABCC2, ABCC3, ABCC4 (PMID 22580103)

Mercuric Chloride results in increased activity of protein:
- ABCB1 (PMID 22580103)
